THOC1 (THO complex 1)
Signalling relations curated in SPIKE. Organism: Homo sapiens.

Interacts with: RB1 (IP) [PMID 16189514]; THOC3 (IP) [PMID 16189514]; THOC5 (IP) [PMID 19059247]